Organism: Homo sapiens

Regulation collected from pathway and interaction resources:
1. SRC (Proto-oncogene tyrosine-protein kinase Src) activates [this gene product] [PhosphoSite, SIGNOR, iPTMnet; PMID 19556341, 31652308]
2. FOXL2 (Forkhead box protein L2) activates [this gene product] [SPIKE; PMID 16720712]
3. Signalling regulators without a cited paper, each inhibits [this gene product]: AMH, BRCA1, NR0B1 [Wang]; SNAI1 [Cui2007, Wang]
4. Signalling regulators without a cited paper, each activates [this gene product]: INHBE, LEP, NR5A2, TGFB1 [Wang]
5. NR5A1 (Steroidogenic factor 1) activates (majority of sources) or inhibits [this gene product] [DoRothEA-A, ExTRI, HTRI, HTRIdb, NTNU.Curated, SIGNOR, TFactS, TRRD, TRRUST, DoRothEA confidence A; PMID 10375033, 10593363, 10731122, 11427738, 12213901, 12865342, 14736734, 16547409, 16621513, 17192407, 17331471, 17394235, 17804753, 18165439, 19022561, 19237537, 19822197, 20026603, 20056824, 20650879, 21087664, 21273442, 21586554, 22427816, 23537609, 23846226, 24865234, 7768959, 8395654, 9029737, 9365194, 9973254]
6. NR5A2 (Nuclear receptor subfamily 5 group A member 2) induces transcription of [this gene product] [ExTRI, NTNU.Curated, SIGNOR, TRRUST, DoRothEA confidence D; PMID 11927588, 12672674, 12865342, 14593077, 14736734, 15026173, 15094793, 16019206, 16109788, 16357189, 17394235, 19022561, 19822197, 20214950, 20607599, 21273442, 21392518, 23537609, 23846226]
7. CREB1 (Cyclic AMP-responsive element-binding protein 1) induces transcription of [this gene product] [ExTRI, GEREDB, NTNU.Curated, Pavlidis2021, RegNetwork, SIGNOR, TFactS, TRED, TRRUST, DoRothEA confidence A; PMID 11850205, 12846424, 15955695, 16740737, 17596931, 19679653, 21212407, 23566437, 23846817, 9365194]
8. FOXL2 (Forkhead box protein L2) activates (majority of sources) or inhibits [this gene product] [ExTRI, GEREDB, NTNU.Curated, SIGNOR, TFe, TRRUST, DoRothEA confidence A; PMID 15517586, 16720712, 17192407, 18805419, 19917504, 20650879, 21271216, 21862621, 22019437, 22847492]
9. CEBPB (CCAAT/enhancer-binding protein beta) represses transcription of [this gene product] [DoRothEA-A, ExTRI, GEREDB, HTRI, HTRIdb, JASPAR, RegNetwork, TRED, TRRUST, DoRothEA confidence A; PMID 11994385, 12520731, 18182446, 19221050, 7626451, 7635140, 8603036, 9303532]
10. ESR1 (Estrogen receptor) activates (majority of sources) or inhibits [this gene product] [ExTRI, RegNetwork, SIGNOR, TRED, TRRUST, DoRothEA confidence A; PMID 11973645, 12839940, 16885386, 19250199, 19282383, 19462000, 19605792, 20351196]
11. ESRRA (Steroid hormone receptor ERR1) induces transcription of [this gene product] [DoRothEA-A, ExTRI, HTRI, HTRIdb, NTNU.Curated, SIGNOR, TRRUST, DoRothEA confidence A; PMID 10493499, 11850205, 11973645, 15955695, 19800002, 20351196, 23340254, 9865725]
12. NR0B1 (Nuclear receptor subfamily 0 group B member 1) represses transcription of [this gene product] [ExTRI, GEREDB, TRRUST, DoRothEA confidence D; PMID 11427738, 12213901, 14580722, 17342735, 22427816, 23846226]
13. NR3C1 (Glucocorticoid receptor) induces transcription of [this gene product] [ExTRI, GEREDB, NTNU.Curated, TRRUST, DoRothEA confidence D; PMID 10715546, 15072557, 16740737, 22705581, 2347895, 3347052]
14. PPARG (Peroxisome proliferator-activated receptor gamma) represses transcription of [this gene product] [ExTRI, JASPAR, NTNU.Curated, RegNetwork, TRED, DoRothEA confidence C; PMID 10749129, 11476957, 12130549, 15459115, 22787115]
15. BRCA1 (Breast cancer type 1 susceptibility protein) induces transcription of [this gene product] [HTRI, HTRIdb, NTNU.Curated, TRRUST; PMID 16940443, 19445691, 21087664, 22787115]
16. FOSB+JUN complex represses transcription of [this gene product] [ExTRI, GEREDB, SIGNOR, TRRUST; PMID 12734209, 15688015, 16810058, 19022561]
17. FOSB+JUNB complex represses transcription of [this gene product] [ExTRI, GEREDB, SIGNOR, TRRUST; PMID 12734209, 15688015, 16810058, 19022561]
18. FOSB+JUND complex represses transcription of [this gene product] [ExTRI, GEREDB, SIGNOR, TRRUST; PMID 12734209, 15688015, 16810058, 19022561]
19. FOSL1+JUN complex represses transcription of [this gene product] [ExTRI, GEREDB, SIGNOR, TRRUST; PMID 12734209, 15688015, 16810058, 19022561]
20. FOSL1+JUNB complex represses transcription of [this gene product] [ExTRI, GEREDB, SIGNOR, TRRUST; PMID 12734209, 15688015, 16810058, 19022561]
21. FOSL1+JUND complex represses transcription of [this gene product] [ExTRI, GEREDB, SIGNOR, TRRUST; PMID 12734209, 15688015, 16810058, 19022561]
22. FOSL2+JUN complex represses transcription of [this gene product] [ExTRI, GEREDB, SIGNOR, TRRUST; PMID 12734209, 15688015, 16810058, 19022561]
23. FOSL2+JUNB complex represses transcription of [this gene product] [ExTRI, GEREDB, SIGNOR, TRRUST; PMID 12734209, 15688015, 16810058, 19022561]
24. FOSL2+JUND complex represses transcription of [this gene product] [ExTRI, GEREDB, SIGNOR, TRRUST; PMID 12734209, 15688015, 16810058, 19022561]
25. FOS+JUN complex represses transcription of [this gene product] [ExTRI, GEREDB, SIGNOR, TRRUST; PMID 12734209, 15688015, 16810058, 19022561]
26. FOS+JUNB complex represses transcription of [this gene product] [ExTRI, GEREDB, SIGNOR, TRRUST; PMID 12734209, 15688015, 16810058, 19022561]
27. FOS+JUND complex represses transcription of [this gene product] [ExTRI, GEREDB, SIGNOR, TRRUST; PMID 12734209, 15688015, 16810058, 19022561]
28. JUN complex represses transcription of [this gene product] [ExTRI, GEREDB, SIGNOR, TRRUST; PMID 12734209, 15688015, 16810058, 19022561]
29. JUN (Transcription factor Jun) represses transcription of [this gene product] [ExTRI, GEREDB, HOCOMOCO, RegNetwork, SIGNOR, TRED, TRRUST, DoRothEA confidence A; PMID 15688015, 16810058, 19022561, 21393445]
30. JUNB complex represses transcription of [this gene product] [ExTRI, GEREDB, SIGNOR, TRRUST; PMID 12734209, 15688015, 16810058, 19022561]
31. JUNB+JUND complex represses transcription of [this gene product] [ExTRI, GEREDB, SIGNOR, TRRUST; PMID 12734209, 15688015, 16810058, 19022561]
32. JUND complex represses transcription of [this gene product] [ExTRI, GEREDB, SIGNOR, TRRUST; PMID 12734209, 15688015, 16810058, 19022561]
33. JUN+JUNB complex represses transcription of [this gene product] [ExTRI, GEREDB, SIGNOR, TRRUST; PMID 12734209, 15688015, 16810058, 19022561]
34. JUN+JUND complex represses transcription of [this gene product] [ExTRI, GEREDB, SIGNOR, TRRUST; PMID 12734209, 15688015, 16810058, 19022561]
35. NFKB1 complex represses transcription of [this gene product] [ExTRI, TRRUST; PMID 15459115, 18519709, 23485457]
36. NFKB1+NFKB2 complex represses transcription of [this gene product] [ExTRI, TRRUST; PMID 15459115, 18519709, 23485457]
37. NFKB1+REL complex represses transcription of [this gene product] [ExTRI, TRRUST; PMID 15459115, 18519709, 23485457]
38. NFKB1+RELA complex represses transcription of [this gene product] [ExTRI, TRRUST; PMID 15459115, 18519709, 23485457]
39. NFKB1+RELB complex represses transcription of [this gene product] [ExTRI, TRRUST; PMID 15459115, 18519709, 23485457]
40. NFKB2 complex represses transcription of [this gene product] [ExTRI, TRRUST; PMID 15459115, 18519709, 23485457]
41. NFKB2+REL complex represses transcription of [this gene product] [ExTRI, TRRUST; PMID 15459115, 18519709, 23485457]
42. NFKB2+RELA complex represses transcription of [this gene product] [ExTRI, TRRUST; PMID 15459115, 18519709, 23485457]
43. NFKB2+RELB complex represses transcription of [this gene product] [ExTRI, TRRUST; PMID 15459115, 18519709, 23485457]
44. NR2F1 (COUP transcription factor 1) represses transcription of [this gene product] [ExTRI, TFactS, TRRD, TRRUST, DoRothEA confidence A; PMID 11850205, 11973645, 15955695]
45. NR2F6 (Nuclear receptor subfamily 2 group F member 6) induces transcription of [this gene product] [ExTRI, TRRUST, DoRothEA confidence D; PMID 11850205, 11973645, 15955695]
46. REL complex represses transcription of [this gene product] [ExTRI, TRRUST; PMID 15459115, 18519709, 23485457]
47. RELA complex represses transcription of [this gene product] [ExTRI, TRRUST; PMID 15459115, 18519709, 23485457]
48. RELA+RELB complex represses transcription of [this gene product] [ExTRI, TRRUST; PMID 15459115, 18519709, 23485457]
49. RELB complex represses transcription of [this gene product] [ExTRI, TRRUST; PMID 15459115, 18519709, 23485457]
50. REL+RELA complex represses transcription of [this gene product] [ExTRI, TRRUST; PMID 15459115, 18519709, 23485457]
51. REL+RELB complex represses transcription of [this gene product] [ExTRI, TRRUST; PMID 15459115, 18519709, 23485457]
52. RXRA (Retinoic acid receptor RXR-alpha) induces transcription of [this gene product] [NTNU.Curated; PMID 11476957, 12130549, 15459115]
53. SP1 (Transcription factor Sp1) induces transcription of [this gene product] [DoRothEA-A, ExTRI, HTRI, HTRIdb, RegNetwork, TRED, TRRUST, DoRothEA confidence A; PMID 15072557, 22315456, 9865725]
54. CEBPD (CCAAT/enhancer-binding protein delta) represses transcription of [this gene product] [ExTRI, JASPAR, RegNetwork, TRED, TRRUST, DoRothEA confidence A; PMID 11994385, 18519709]
55. PGR (Progesterone receptor) represses transcription of [this gene product] [ExTRI, GEREDB, HOCOMOCO, NTNU.Curated, TRRUST, DoRothEA confidence A; PMID 18483177, 21628418]
56. RELA (Transcription factor p65) represses transcription of [this gene product] [TRRUST, DoRothEA confidence D; PMID 15459115, 18519709]
57. RORA (Nuclear receptor ROR-alpha) induces transcription of [this gene product] [ExTRI, GEREDB, HTRI, HTRIdb, DoRothEA confidence D; PMID 19439415, 24119295]
58. USF2 (Upstream stimulatory factor 2) represses transcription of [this gene product] [ExTRI, RegNetwork, TRED, TRRUST, DoRothEA confidence A; PMID 12917334, 18165439]
59. WT1 (Wilms tumor protein) represses transcription of [this gene product] [ExTRI, GEREDB, TRRUST, DoRothEA confidence D; PMID 12213901, 14580722]
60. ASCL2 (Achaete-scute homolog 2) induces transcription of [this gene product] [ExTRI, GEREDB, NTNU.Curated; PMID 12917334]
61. CEBPA (CCAAT/enhancer-binding protein alpha) induces transcription of [this gene product] [ExTRI, NTNU.Curated, PAZAR, DoRothEA confidence D; PMID 11994385]
62. FOS (Protein c-Fos) induces transcription of [this gene product] [HOCOMOCO, PAZAR, SIGNOR, DoRothEA confidence C; PMID 19022561]
63. FOXP3 (Forkhead box protein P3) regulates transcription of [this gene product] [HTRIdb; PMID 20554955]
64. GATA2 (Endothelial transcription factor GATA-2) induces transcription of [this gene product] [ExTRI, GEREDB, JASPAR, NTNU.Curated, PAZAR, DoRothEA confidence C; PMID 12351690]
65. HIF1A (Hypoxia-inducible factor 1-alpha) induces transcription of [this gene product] [Pavlidis2021; PMID 23566437]
66. NFKB1 (Nuclear factor NF-kappa-B p105 subunit) represses transcription of [this gene product] [ReMap, RegNetwork, TRED, TRRUST, DoRothEA confidence A; PMID 15459115]
67. RARG (Retinoic acid receptor gamma) induces transcription of [this gene product] [ExTRI, NTNU.Curated, TRRUST, DoRothEA confidence D; PMID 11973645]
68. RUNX2 (Runt-related transcription factor 2) induces transcription of [this gene product] [ExTRI, GEREDB, NTNU.Curated, ReMap, DoRothEA confidence D; PMID 20231365]
69. SMAD2 (SMAD family member 2) induces transcription of [this gene product] [ExTRI, NTNU.Curated; PMID 23747729]
70. SOX3 (Transcription factor SOX-3) induces transcription of [this gene product] [ExTRI, GEREDB, NTNU.Curated; PMID 19481139]
71. SOX5 (Transcription factor SOX-5) induces transcription of [this gene product] [ExTRI, NTNU.Curated; PMID 24865234]
72. STAT3 (Signal transducer and activator of transcription 3) induces transcription of [this gene product] [ARACNe-GTEx, ExTRI, NTNU.Curated, RegNetwork, TRED, TRRUST, DoRothEA confidence A; PMID 15072557]
73. USF1 (Upstream stimulatory factor 1) represses transcription of [this gene product] [ExTRI, RegNetwork, TRED, TRRUST, DoRothEA confidence A; PMID 12917334]
74. Transcription factors without a cited paper, each regulates transcription of [this gene product]: STAT1 [ARACNe-GTEx, PAZAR, ReMap, RegNetwork, TRED, DoRothEA confidence A]
75. hsa-miR-98 targets the mRNA of [this gene product] [miRTarBase; PMID 22492871, 25496461]
76. hsa-let-7f-5p targets the mRNA of [this gene product] [miRTarBase; PMID 22407818]
77. hsa-miR-106a targets the mRNA of [this gene product] [miRTarBase; PMID 23438603]
78. hsa-miR-19b-3p targets the mRNA of [this gene product] [miRTarBase; PMID 23438603]
79. hsa-miR-378a-3p targets the mRNA of [this gene product] [miRTarBase; PMID 21846797]
80. hsa-miR-4463 targets the mRNA of [this gene product] [miRTarBase; PMID 32854459]
81. Small molecules without a cited paper, each acts on [this gene product]: 2187, 2733526, 3385, 3902, 60198, 60953 [CancerDrugsDB]
82. Phosphorylation at Tyr361 by SRC [PhosphoSite, SIGNOR; PMID 19556341]
83. Binding partners, no direction known: FANCG [HPRD, SPIKE; PMID 11756225, 16189514]

Intercellular roles and location: intracellular, receptor, transmembrane
SIGNOR pathways: Luminal Breast Cancer
NetPath pathways: Follicle-stimulating hormone (FSH); Ghrelin

Target: CYP19A1
Identifier: P11511
Protein name: Aromatase